D-alanyl-3-O-methylprotoansatrienin (cpd46237) in ModelSEED biochemistry

formula C29H41N2O6, charge 1, mass 513.653; SMILES CO[C@H]1/C=C/C=C/C=C/C[C@H](OC(=O)[C@@H](C)[NH3+])[C@H](C)[C@@H](O)/C(C)=C\CCc2cc(O)cc(c2)NC(=O)C1; InChIKey ADQGQEUWGRXNGK-QGENJUPPSA-O

MetaCyc CPD-22102

Formed in:
- 3-O-methylprotoansatrienin + a D-alanyl-[D-alanyl carrier protein] <=> ACP + D-alanyl-3-O-methylprotoansatrienin (rxn58106)
Consumed in:
- Cyclohexane-1-carboxyl-CoA + D-alanyl-3-O-methylprotoansatrienin => CoA + H+ + trienomycin A (rxn58869)
- 2-Methylbutyryl-CoA + D-alanyl-3-O-methylprotoansatrienin => CoA + H+ + trienomycin B (rxn59571)